Tetrahydrofolate biosynthesis in Chlamydia trachomatis serovar D (strain ATCC VR-885 / DSM 19411 / UW-3/Cx)

Class: Cofactor biosynthesis

Member: 4-aminobenzoate synthase, gene CT_610, UniProt O84616, EC 1.3.3.-
  L-tyrosyl-[protein] + L-ascorbate + L-lysyl-[protein] + 2 O2 => glycyl-[protein] + (S)-2-amino-6-oxohexanoyl-[protein] + 4-aminobenzoate + L-dehydroascorbate + 2 H2O + 2 H(+) [RHEA:76239] PMID:37936269, PMID:32967910, PMID:36122239, PMID:36647787
  Cofactors: Fe(2+), Mn(2+)
  Regulation: The protein is a cosubstrate rather than a true enzyme and is left in an inactive state after a single turnover (PubMed:32967910, PubMed:36122239, PubMed:36647787, PubMed:37936269). Inactive under anaerobic conditions (PubMed:32967910).
  Location: Secreted. Host cytoplasm
  Evidence for the pathway: curator inference (PMID:36647787)

Sub-pathway: 2-amino-4-hydroxy-6-hydroxymethyl-7,8-dihydropteridine diphosphate from 7,8-dihydroneopterin triphosphate
Step 3 of 4: Probable dihydroneopterin aldolase, gene folB (CT_614), UniProt O84620, EC 4.1.2.25
  7,8-dihydroneopterin = 6-hydroxymethyl-7,8-dihydropterin + glycolaldehyde [RHEA:10540]
  Function: Catalyzes the conversion of 7,8-dihydroneopterin to 6-hydroxymethyl-7,8-dihydropterin.
Step 4 of 4: Folate synthesis bifunctional protein, gene folKP (CT_613), UniProt O84619, EC 2.7.6.3, 2.5.1.15
  6-hydroxymethyl-7,8-dihydropterin + ATP = (7,8-dihydropterin-6-yl)methyl diphosphate + AMP + H(+) [RHEA:11412]
  (7,8-dihydropterin-6-yl)methyl diphosphate + 4-aminobenzoate = 7,8-dihydropteroate + diphosphate [RHEA:19949]
  Cofactors: Mg(2+)

Sub-pathway: 7,8-dihydrofolate from 2-amino-4-hydroxy-6-hydroxymethyl-7,8-dihydropteridine diphosphate and 4-aminobenzoate
Step 1 of 2: Folate synthesis bifunctional protein, gene folKP (CT_613), UniProt O84619, EC 2.7.6.3, 2.5.1.15
  6-hydroxymethyl-7,8-dihydropterin + ATP = (7,8-dihydropterin-6-yl)methyl diphosphate + AMP + H(+) [RHEA:11412]
  (7,8-dihydropterin-6-yl)methyl diphosphate + 4-aminobenzoate = 7,8-dihydropteroate + diphosphate [RHEA:19949]
  Cofactors: Mg(2+)
